PFKM: innate immunity interactions
Curated in InnateDB. Organism: Homo sapiens.

- ARNT interacts with PFKM (physical association; PFKM dna). chromatin immunoprecipitation assay, epithelial cell, hepatoma cell line, PMID 28196140